Relations between molecules in a Homo sapiens pathway from PANTHER.
The pairs below are inferred automatically from reactions and complexes. Any citations are for those, not for the pair itself.

choline affects SLC5A7, SLC6A8.
3',5'-cyclic AMP affects PRKACA [PMID 17369818, 18784251, 18799465]; PRKACB, PRKAR1A, PRKAR1B [PMID 17369818, 18784251]; PRKACG, PRKAR2A, PRKAR2B, PRKX.
icosanoyl group affects CHRM2, CHRM4, SLC18A3.
GTP(4-) affects ADCY10, KCNJ3, KCNJ5, KCNJ6, KCNJ9.
ADCY10 changes the state of PRKACA, PRKACB, PRKACG [PMID 1677768, 2001286, 2114169, 3104109, 6328915, 7589461 and 20 more]; PRKAR1A, PRKAR1B, PRKAR2A, PRKAR2B [PMID 1677768, 2001286, 2114169, 3104109, 6328915, 7589461 and 23 more]; PRKX.
CHAT changes the state of SLC18A3 [PMID 1339386, 8071310].
Each of GNAI1, GNAI2, GNAI3, GNAO1, GNAT1, GNAT2, GNB1, GNB2, GNB3, GNB4, GNB5, GNG10, GNG11, GNG3, GNG4, GNG5, GNG7, GNG8, GNGT2 changes the state of ADCY10, KCNJ3, KCNJ5, KCNJ6, KCNJ9.
acetyl-CoA is consumed under control of CHAT.
choline is consumed under control of CHAT [PMID 1339386, 10861222].
icosanoyl group is consumed under control of ACHE, BCHE.
ATP(4-) is consumed under control of ADCY10 [PMID 1427768, 1677768, 2001286, 2114169, 3104109, 6328915 and 32 more].
Each of acetyl-CoA, choline is used to produce icosanoyl group.
icosanoyl group is used to produce acetyl-CoA, choline.
ATP(4-) is used to produce 3',5'-cyclic AMP.
ACHE controls production of acetyl-CoA; choline [PMID 1517212, 1748670, 11053835, 11283752, 18457821].
ADCY10 controls production of 3',5'-cyclic AMP [PMID 7814360, 12834807, 14734786].
BCHE controls production of acetyl-CoA; choline [PMID 1748670, 11053835, 18457821].
CHAT controls production of icosanoyl group.
acetyl-CoA reacts with choline.
Found in complexes with one another: CHRM2, GNAI1.
Found in complexes with one another: CHRM2, GNAI2.
Found in complexes with one another: CHRM2, GNAI3.
Found in complexes with one another: CHRM2, GNAO1.
Found in complexes with one another: CHRM2, GNAT1.
Found in complexes with one another: CHRM2, GNAT2.
Found in complexes with one another: CHRM2, GNB1.
Found in complexes with one another: CHRM2, GNB2.
Found in complexes with one another: CHRM2, GNB3.
Found in complexes with one another: CHRM2, GNB4.
Found in complexes with one another: CHRM2, GNB5.
Found in complexes with one another: CHRM2, GNG10.
Found in complexes with one another: CHRM2, GNG11.
Found in complexes with one another: CHRM2, GNG3.
Found in complexes with one another: CHRM2, GNG4.
Found in complexes with one another: CHRM2, GNG5.
Found in complexes with one another: CHRM2, GNG7.
Found in complexes with one another: CHRM2, GNG8.
Found in complexes with one another: CHRM2, GNGT2.
Found in complexes with one another: CHRM4, GNAI1.
Found in complexes with one another: CHRM4, GNAI2.
Found in complexes with one another: CHRM4, GNAI3.
Found in complexes with one another: CHRM4, GNAO1.
Found in complexes with one another: CHRM4, GNAT1.
Found in complexes with one another: CHRM4, GNAT2.
Found in complexes with one another: CHRM4, GNB1.
Found in complexes with one another: CHRM4, GNB2.
Found in complexes with one another: CHRM4, GNB3.
Found in complexes with one another: CHRM4, GNB4.
Found in complexes with one another: CHRM4, GNB5.
Found in complexes with one another: CHRM4, GNG10.
Found in complexes with one another: CHRM4, GNG11.
Found in complexes with one another: CHRM4, GNG3.
Found in complexes with one another: CHRM4, GNG4.
Found in complexes with one another: CHRM4, GNG5.
Found in complexes with one another: CHRM4, GNG7.
Found in complexes with one another: CHRM4, GNG8.
Found in complexes with one another: CHRM4, GNGT2.

Genes (40): ACHE, ADCY10, BCHE, CHAT, CHRM2, CHRM4, GNAI1, GNAI2, GNAI3, GNAO1, GNAT1, GNAT2, GNB1, GNB2, GNB3, GNB4, GNB5, GNG10, GNG11, GNG3, GNG4, GNG5, GNG7, GNG8, GNGT2, KCNJ3, KCNJ5, KCNJ6, KCNJ9, PRKACA, PRKACB, PRKACG, PRKAR1A, PRKAR1B, PRKAR2A, PRKAR2B, PRKX, SLC18A3, SLC5A7, SLC6A8
Small molecules (6): 3',5'-cyclic AMP; ATP(4-); GTP(4-); acetyl-CoA; choline; icosanoyl group

Pathway: Muscarinic acetylcholine receptor 2 and 4 signaling pathway